Data on one enzyme class from the literature (BRENDA) (part 2 of 2)
Application in Pseudomonas fluorescens: as acylcatechols are valuable synthons for the fine chemical industry, HAPMO might develop as a useful biocatalytic tool [Kamerbeek 2001]; potential of HAPMO for biotechnological applications [Kamerbeek 2003]; synthesis (the enzyme can be useful in the highly enantioselective in the synthesis of chiral phenyl and benzyl sulfoxides) [de Gonzalo 2006]; synthesis (usage of the enzyme as biocatalyst for synthesis of chiral 3-alkyl-3,4-dihydroisocoumarins, evaluation, overview) [Rioz-Martinez 2010]
Reaction and mechanism in Pseudomonas putida: (4-hydroxyphenyl)ethan-1-one + NADPH + H+ + O2 = 4-hydroxyphenyl acetate + NADP+ + H2O (contains FAD, the enzyme from Pseudomonas fluorescens ACB catalyses the conversion of a wide range of acetophenone derivatives, highest activity occurs with compounds bearing an electron-donating substituent at the para position of the aromatic ring, in the absence of substrate, the enzyme can act as an NADPH oxidase (EC 1.6.3.1)) [Tanner 2000]
Natural substrates and products in Pseudomonas putida: 4-hydroxyacetophenone + NADPH + H+ + O2 -> 4-hydroxyphenyl acetate + NADP+ + H2O (involved in the Baeyer-Villiger oxygenation of 4-hydroxyacetophenone, catalyzes one of the steps in the catabolism of 4-ethylphenol, inducible enzyme) [Tanner 2000]; 4-hydroxyacetophenone + NADPH + H+ + O2 -> 4-hydroxyphenyl acetate + NADP+ + H2O (and related cyclic aliphatic ketones, no activity with NADH as cofactor) [Rehdorf 2009]
Substrates and products in Pseudomonas putida: 4-hydroxyacetophenone + NADPH + H+ + O2 -> 4-hydroxyphenyl acetate + NADP+ + H2O (consumption of one molecule of oxygen and oxidation of one molecule of NADPH per substrate molecule, specific for NADPH as electron donor, requirement for O2) [Tanner 2000]; 4-hydroxypropiophenone + NADPH + H+ + O2 -> 4-hydroxyphenyl propionate + NADP+ + H2O (specific for NADPH as electron donor, requirement for O2) [Tanner 2000]; acetophenone + NADPH + H+ + O2 -> phenyl acetate + NADP+ + H2O (specific for NADPH as electron donor, requirement for O2) [Tanner 2000]; not: benzophenone, cyclohexylacetone, NADH [Tanner 2000]; 2'-hydroxyacetophenone + NADPH + H+ + O2 -> ? + NADP+ + H2O (50 mM Tris-HCl, pH 8.0, 30°C) [Rehdorf 2009]; 2,4-pentanedione + NADPH + H+ + O2 -> ? + NADP+ + H2O (50 mM Tris-HCl, pH 8.0, 30°C) [Rehdorf 2009]; 2-acetylpyrrole + NADPH + H+ + O2 -> ? + NADP+ + H2O (50 mM Tris-HCl, pH 8.0, 30°C) [Rehdorf 2009]; 2-decanone + NADPH + H+ + O2 -> ? + NADP+ + H2O (50 mM Tris-HCl, pH 8.0, 30°C) [Rehdorf 2009]; 2-hydroxyacetophenone + NADPH + H+ + O2 -> 2-hydroxyphenyl acetate + NADP+ + H2O [Rehdorf 2009]; 2-phenylpropionaldehyde + NADPH + H+ + O2 -> ? + NADP+ + H2O (50 mM Tris-HCl, pH 8.0, 30°C) [Rehdorf 2009]; 3'-hydroxyacetophenone + NADPH + H+ + O2 -> ? + NADP+ + H2O (50 mM Tris-HCl, pH 8.0, 30°C) [Rehdorf 2009]; 3-aminoacetophenone + NADPH + H+ + O2 -> ? + NADP+ + H2O (50 mM Tris-HCl, pH 8.0, 30°C) [Rehdorf 2009]; 3-methoxyacetophenone + NADPH + H+ + O2 -> ? + NADP+ + H2O (50 mM Tris-HCl, pH 8.0, 30°C) [Rehdorf 2009]; 3-nitroacetophenone + NADPH + H+ + O2 -> ? + NADP+ + H2O (50 mM Tris-HCl, pH 8.0, 30°C) [Rehdorf 2009]; 3-phenyl-2-butanone + NADPH + H+ + O2 -> 1-phenylethyl acetate + NADP+ + H2O (50 mM Tris-HCl, pH 8.0, 25°C) [Rehdorf 2009]; 3-phenyl-2-pentanone + NADPH + H+ + O2 -> 1-phenylpropyl acetate + NADP+ + H2O (50 mM Tris-HCl, pH 8.0, 25°C) [Rehdorf 2009]; 4-aminoacetophenone + NADPH + H+ + O2 -> ? + NADP+ + H2O (50 mM Tris-HCl, pH 8.0, 30°C) [Rehdorf 2009]; 4-chloroacetophenone + NADPH + H+ + O2 -> ? + NADP+ + H2O (50 mM Tris-HCl, pH 8.0, 30°C) [Rehdorf 2009]; 4-fluoroacetophenone + NADPH + H+ + O2 -> ? + NADP+ + H2O (50 mM Tris-HCl, pH 8.0, 30°C) [Rehdorf 2009]; 4-hydroxy-2-decanone + NADPH + H+ + O2 -> 2-hydroxyoctyl acetate + NADP+ + H2O (50 mM Tris-HCl, pH 8.0, 25°C) [Rehdorf 2009]; 4-hydroxy-2-nonanone + NADPH + H+ + O2 -> 2-hydroxyheptyl acetate + NADP+ + H2O (50 mM Tris-HCl, pH 8.0, 25°C) [Rehdorf 2009]
Substrates and products in Pseudomonas putida: 4-hydroxy-2-octanone + NADPH + H+ + O2 -> 2-hydroxyhexyl acetate + NADP+ + H2O (50 mM Tris-HCl, pH 8.0, 25°C) [Rehdorf 2009]; 4-hydroxy-2-undecanone + NADPH + H+ + O2 -> 2-hydroxynonyl acetate + NADP+ + H2O (50 mM Tris-HCl, pH 8.0, 25°C) [Rehdorf 2009]; 4-hydroxy-4-phenyl-2-butanone + NADPH + H+ + O2 -> 1-hydroxy-1-phenylethyl acetate + NADP+ + H2O (50 mM Tris-HCl, pH 8.0, 25°C) [Rehdorf 2009]; 4-hydroxyacetophenone + NADPH + H+ + O2 -> 4-hydroxyphenyl acetate + NADP+ + H2O (50 mM Tris-HCl, pH 8.0, 30°C) [Rehdorf 2009]; 4-methoxyacetophenone + NADPH + H+ + O2 -> 4-methoxyphenyl acetate + NADP+ + H2O [Rehdorf 2009]; 4-methoxyacetophenone + NADPH + H+ + O2 -> ? + NADP+ + H2O (50 mM Tris-HCl, pH 8.0, 30°C) [Rehdorf 2009]; 4-methylacetophenone + NADPH + H+ + O2 -> ? + NADP+ + H2O (50 mM Tris-HCl, pH 8.0, 30°C) [Rehdorf 2009]; 4-nitroacetophenone + NADPH + H+ + O2 -> ? + NADP+ + H2O (50 mM Tris-HCl, pH 8.0, 30°C) [Rehdorf 2009]; acetophenone + NADPH + H+ + O2 -> ? + NADP+ + H2O (50 mM Tris-HCl, pH 8.0, 30°C) [Rehdorf 2009]; benzaldehyde + NADPH + H+ + O2 -> ? + NADP+ + H2O (50 mM Tris-HCl, pH 8.0, 30°C) [Rehdorf 2009]; butyrophenone + NADPH + H+ + O2 -> ? + NADP+ + H2O (50 mM Tris-HCl, pH 8.0, 30°C) [Rehdorf 2009]; methyl-4-tolyl sulfide + NADPH + H+ + O2 -> ? + NADP+ + H2O (50 mM Tris-HCl, pH 8.0, 30°C) [Rehdorf 2009]; propiophenone + NADPH + H+ + O2 -> ? + NADP+ + H2O (50 mM Tris-HCl, pH 8.0, 30°C) [Rehdorf 2009]; trifluoroacetophenone + NADPH + H+ + O2 -> ? + NADP+ + H2O (50 mM Tris-HCl, pH 8.0, 30°C) [Rehdorf 2009]
Cofactors in Pseudomonas putida: FAD (contains one molecule of FAD per enzyme molecule, FAD is reduced specifically by NADPH and not by NADH) [Tanner 2000]; not: NADH [Tanner 2000]; NADPH (uses NADPH as cofactor) [Tanner 2000]; NADPH [Rehdorf 2009]
KM in Pseudomonas putida: 0.0175 mM for NADPH (pH 8, 30°C, 4-hydroxyacetophenone as substrate) [Tanner 2000]; 0.023 mM for 4-hydroxypropiophenone (pH 8, 30°C) [Tanner 2000]; 0.047 mM for 4-hydroxyacetophenone (pH 8, 30°C) [Tanner 2000]; 0.384 mM for acetophenone (pH 8, 30°C) [Tanner 2000]; 0.0056 mM for 4-aminoacetophenone (312 microM NADPH, 50 mM Tris-HCl, pH 8.0, 30°C) [Rehdorf 2009]; 0.0381 mM for 4-hydroxyacetophenone (312 microM NADPH, 50 mM Tris-HCl, pH 8.0, 30°C) [Rehdorf 2009]; 0.0885 mM for 3-methoxyacetophenone (312 microM NADPH, 50 mM Tris-HCl, pH 8.0, 30°C) [Rehdorf 2009]; 0.0894 mM for propiophenone (312 microM NADPH, 50 mM Tris-HCl, pH 8.0, 30°C) [Rehdorf 2009]; 0.103 mM for 2-acetylpyrrole (312 microM NADPH, 50 mM Tris-HCl, pH 8.0, 30°C) [Rehdorf 2009]; 0.112 mM for trifluoroacetophenone (312 microM NADPH, 50 mM Tris-HCl, pH 8.0, 30°C) [Rehdorf 2009]; 0.121 mM for 2-hydroxyacetophenone (312 microM NADPH, 50 mM Tris-HCl, pH 8.0, 30°C) [Rehdorf 2009]; 0.14 mM for 4-chloroacetophenone (312 microM NADPH, 50 mM Tris-HCl, pH 8.0, 30°C) [Rehdorf 2009]; 0.199 mM for 4-methoxyacetophenone (312 microM NADPH, 50 mM Tris-HCl, pH 8.0, 30°C) [Rehdorf 2009]; 0.208 mM for 4-fluoroacetophenone (312 microM NADPH, 50 mM Tris-HCl, pH 8.0, 30°C) [Rehdorf 2009]; 0.241 mM for 4-methylacetophenone (312 microM NADPH, 50 mM Tris-HCl, pH 8.0, 30°C) [Rehdorf 2009]; 0.244 mM for 3-nitroacetophenone (312 microM NADPH, 50 mM Tris-HCl, pH 8.0, 30°C) [Rehdorf 2009]; 0.246 mM for 3'-hydroxyacetophenone (312 microM NADPH, 50 mM Tris-HCl, pH 8.0, 30°C) [Rehdorf 2009]; 0.257 mM for benzaldehyde (312 microM NADPH, 50 mM Tris-HCl, pH 8.0, 30°C) [Rehdorf 2009]; 0.287 mM for 3-aminoacetophenone (312 microM NADPH, 50 mM Tris-HCl, pH 8.0, 30°C) [Rehdorf 2009]; 0.313 mM for 4-Nitroacetophenone (312 microM NADPH, 50 mM Tris-HCl, pH 8.0, 30°C) [Rehdorf 2009]; 0.393 mM for acetophenone (312 microM NADPH, 50 mM Tris-HCl, pH 8.0, 30°C) [Rehdorf 2009]; 0.953 mM for 2-decanone (312 microM NADPH, 50 mM Tris-HCl, pH 8.0, 30°C) [Rehdorf 2009]; 4.857 mM for 2,4-Pentanedione (312 microM NADPH, 50 mM Tris-HCl, pH 8.0, 30°C) [Rehdorf 2009]; 18.85 mM for methyl-4-tolyl sulfide (312 microM NADPH, 50 mM Tris-HCl, pH 8.0, 30°C) [Rehdorf 2009]; 21.24 mM for 2-phenylpropionaldehyde (312 microM NADPH, 50 mM Tris-HCl, pH 8.0, 30°C) [Rehdorf 2009]; 30.75 mM for butyrophenone (312 microM NADPH, 50 mM Tris-HCl, pH 8.0, 30°C) [Rehdorf 2009]
kcat in Pseudomonas putida: 0.4 s-1 for 3-methoxyacetophenone (312 microM NADPH, 50 mM Tris-HCl, pH 8.0, 30°C) [Rehdorf 2009]; 1 s-1 for 3-aminoacetophenone (312 microM NADPH, 50 mM Tris-HCl, pH 8.0, 30°C) [Rehdorf 2009]; 1.2 s-1 for 4-methoxyacetophenone (312 microM NADPH, 50 mM Tris-HCl, pH 8.0, 30°C) [Rehdorf 2009]; 1.2 s-1 for 3-nitroacetophenone (312 microM NADPH, 50 mM Tris-HCl, pH 8.0, 30°C) [Rehdorf 2009]; 1.3 s-1 for 4-fluoroacetophenone (312 microM NADPH, 50 mM Tris-HCl, pH 8.0, 30°C) [Rehdorf 2009]; 1.6 s-1 for 4-chloroacetophenone (312 microM NADPH, 50 mM Tris-HCl, pH 8.0, 30°C) [Rehdorf 2009]; 2.2 s-1 for benzaldehyde (312 microM NADPH, 50 mM Tris-HCl, pH 8.0, 30°C) [Rehdorf 2009]; 2.6 s-1 for 4-Nitroacetophenone (312 microM NADPH, 50 mM Tris-HCl, pH 8.0, 30°C) [Rehdorf 2009]; 2.6 s-1 for propiophenone (312 microM NADPH, 50 mM Tris-HCl, pH 8.0, 30°C) [Rehdorf 2009]; 3.5 s-1 for 2,4-Pentanedione (312 microM NADPH, 50 mM Tris-HCl, pH 8.0, 30°C) [Rehdorf 2009]; 4.2 s-1 for 2-decanone (312 microM NADPH, 50 mM Tris-HCl, pH 8.0, 30°C) [Rehdorf 2009]; 4.4 s-1 for 4-methylacetophenone (312 microM NADPH, 50 mM Tris-HCl, pH 8.0, 30°C) [Rehdorf 2009]; 4.9 s-1 for butyrophenone (312 microM NADPH, 50 mM Tris-HCl, pH 8.0, 30°C) [Rehdorf 2009]; 8.1 s-1 for 3'-hydroxyacetophenone (312 microM NADPH, 50 mM Tris-HCl, pH 8.0, 30°C) [Rehdorf 2009]; 8.2 s-1 for 4-aminoacetophenone (312 microM NADPH, 50 mM Tris-HCl, pH 8.0, 30°C) [Rehdorf 2009]; 8.7 s-1 for 2-phenylpropionaldehyde (312 microM NADPH, 50 mM Tris-HCl, pH 8.0, 30°C) [Rehdorf 2009]; 9.8 s-1 for 4-hydroxyacetophenone (312 microM NADPH, 50 mM Tris-HCl, pH 8.0, 30°C) [Rehdorf 2009]; 11.3 s-1 for 2-acetylpyrrole (312 microM NADPH, 50 mM Tris-HCl, pH 8.0, 30°C) [Rehdorf 2009]; 15.4 s-1 for trifluoroacetophenone (312 microM NADPH, 50 mM Tris-HCl, pH 8.0, 30°C) [Rehdorf 2009]; 16.3 s-1 for acetophenone (312 microM NADPH, 50 mM Tris-HCl, pH 8.0, 30°C) [Rehdorf 2009]; 20 s-1 for methyl-4-tolyl sulfide (312 microM NADPH, 50 mM Tris-HCl, pH 8.0, 30°C) [Rehdorf 2009]; 21.2 s-1 for 2'-hydroxyacetophenone (312 microM NADPH, 50 mM Tris-HCl, pH 8.0, 30°C) [Rehdorf 2009]
kcat/KM in Pseudomonas putida: 0.2 mM-1 s-1 for butyrophenone (312 microM NADPH, 50 mM Tris-HCl, pH 8.0, 30°C) [Rehdorf 2009]; 0.4 mM-1 s-1 for 2-phenylpropionaldehyde (312 microM NADPH, 50 mM Tris-HCl, pH 8.0, 30°C) [Rehdorf 2009]; 0.7 mM-1 s-1 for 2,4-Pentanedione (312 microM NADPH, 50 mM Tris-HCl, pH 8.0, 30°C) [Rehdorf 2009]; 1.1 mM-1 s-1 for methyl-4-tolyl sulfide (312 microM NADPH, 50 mM Tris-HCl, pH 8.0, 30°C) [Rehdorf 2009]; 3.3 mM-1 s-1 for 3-aminoacetophenone (312 microM NADPH, 50 mM Tris-HCl, pH 8.0, 30°C) [Rehdorf 2009]; 4.3 mM-1 s-1 for 3-methoxyacetophenone (312 microM NADPH, 50 mM Tris-HCl, pH 8.0, 30°C) [Rehdorf 2009]; 4.4 mM-1 s-1 for 2-decanone (312 microM NADPH, 50 mM Tris-HCl, pH 8.0, 30°C) [Rehdorf 2009]; 4.9 mM-1 s-1 for 3-nitroacetophenone (312 microM NADPH, 50 mM Tris-HCl, pH 8.0, 30°C) [Rehdorf 2009]; 5.9 mM-1 s-1 for 4-methoxyacetophenone (312 microM NADPH, 50 mM Tris-HCl, pH 8.0, 30°C) [Rehdorf 2009]; 6.2 mM-1 s-1 for 4-fluoroacetophenone (312 microM NADPH, 50 mM Tris-HCl, pH 8.0, 30°C) [Rehdorf 2009]; 8.1 mM-1 s-1 for benzaldehyde (312 microM NADPH, 50 mM Tris-HCl, pH 8.0, 30°C) [Rehdorf 2009]; 8.4 mM-1 s-1 for 4-Nitroacetophenone (312 microM NADPH, 50 mM Tris-HCl, pH 8.0, 30°C) [Rehdorf 2009]; 11 mM-1 s-1 for 4-chloroacetophenone (312 microM NADPH, 50 mM Tris-HCl, pH 8.0, 30°C) [Rehdorf 2009]; 18.5 mM-1 s-1 for 4-methylacetophenone (312 microM NADPH, 50 mM Tris-HCl, pH 8.0, 30°C) [Rehdorf 2009]; 28.5 mM-1 s-1 for propiophenone (312 microM NADPH, 50 mM Tris-HCl, pH 8.0, 30°C) [Rehdorf 2009]; 32.7 mM-1 s-1 for 3'-hydroxyacetophenone (312 microM NADPH, 50 mM Tris-HCl, pH 8.0, 30°C) [Rehdorf 2009]; 41.6 mM-1 s-1 for acetophenone (312 microM NADPH, 50 mM Tris-HCl, pH 8.0, 30°C) [Rehdorf 2009]; 110 mM-1 s-1 for 2-acetylpyrrole (312 microM NADPH, 50 mM Tris-HCl, pH 8.0, 30°C) [Rehdorf 2009]; 138 mM-1 s-1 for trifluoroacetophenone (312 microM NADPH, 50 mM Tris-HCl, pH 8.0, 30°C) [Rehdorf 2009]; 176 mM-1 s-1 for 2-hydroxyacetophenone (312 microM NADPH, 50 mM Tris-HCl, pH 8.0, 30°C) [Rehdorf 2009]; 257 mM-1 s-1 for 4-hydroxyacetophenone (312 microM NADPH, 50 mM Tris-HCl, pH 8.0, 30°C) [Rehdorf 2009]; 1450 mM-1 s-1 for 4-aminoacetophenone (312 microM NADPH, 50 mM Tris-HCl, pH 8.0, 30°C) [Rehdorf 2009]
Specific activity in Pseudomonas putida: 8.1 µmol/min/mg (pH 8, 30°C) [Tanner 2000]; 0.54 µmol/min/mg (crude cell extract, decrease of NADPH, 50 mM Tris-HCl, pH 8.0, 312.5 NADPH, air saturated, 30°C) [Rehdorf 2009]; 7.5 µmol/min/mg (Q-Sepharose purified, decrease of NADPH, 50 mM Tris-HCl, pH 8.0, 312.5 NADPH, air saturated, 30°C) [Rehdorf 2009]; 23.2 µmol/min/mg (Reactive Red purified, decrease of NADPH, 50 mM Tris-HCl, pH 8.0, 312.5 NADPH, air saturated, 30°C) [Rehdorf 2009]
Function in Pseudomonas putida: metabolism (recombinant Baeyer-Villiger monooxygenases converts arylaliphatic ketones into the corresponding esters with preference for para-substitution at the aromatic ring, oxidation of aldehydes and some heteroaromatic compounds are also converted while cycloketones and open-chain ketones are not or poorly accepted as substrates, aromatic ketones such as 3-phenyl-2-butanone are oxidized with excellent enantioselectivity) [Rehdorf 2009]
Subunits in Pseudomonas putida: monomer (1 * 71000, SDS-PAGE) [Tanner 2000]
Molecular weight in Pseudomonas putida: 70000 Da (gel filtration) [Tanner 2000]; 71000 Da (1 * 71000, SDS-PAGE) [Tanner 2000]
pH optimum in Pseudomonas putida: 8 (Tris-HCl buffer) [Tanner 2000]; 8 (Tris-HCl, below pH 6.0 the activity is very low) [Rehdorf 2009]
pH range in Pseudomonas putida: 4-9 (maximum activity pH at 8.0, below pH 6.0 the activity is very low, acetate buffer (pH 4.0-5.5), phosphate buffer (pH 7.5-8.0), Tris-HCl (pH 7.5-9.0), 25°, 30 min) [Rehdorf 2009]
Temperature optimum in Pseudomonas putida: 30 °C (assay at) [Tanner 2000]
Thermal stability in Pseudomonas putida: 25-35 °C (highest thermal stability at 30°C, at 35°C after 30 min 47% activity is retained, at 40°C less than 1%, pH 8.0, 50 mM Tris-HCl buffer) [Rehdorf 2009]
Cloning in Pseudomonas putida: PCR-amplification, expression in Escherichia coli DH5alpha, JM109, BL21 (DE3), and Rosetta [Rehdorf 2009]
Purification in Pseudomonas putida: 98fold [Tanner 2000]; overexpressing Escherichia coli cells are centrifuged, washed, disrupted with a French pressure cell, centrifuged, supernatant (crude extract) purified to homogeneity in 2 chromatographic steps with Q-Sepharose and Reactive Red [Rehdorf 2009]
Natural substrates and products in Pseudomonas fluorescens ACB: 4-hydroxyacetophenone + NADPH + H+ + O2 -> 4-hydroxyphenyl acetate + NADP+ + H2O (catalyzes the first step in the degradation of 4-hydroxyacetophenone) [Kamerbeek 2001]; 4-hydroxyacetophenone + NADPH + H+ + O2 -> 4-hydroxyphenyl acetate + NADP+ + H2O (physiological substrate) [Kamerbeek 2003]; (4-hydroxyphenyl)ethan-1-one + NADPH + O2 -> 4-hydroxyphenyl acetate + NADP+ + H2O [Mihovilovic 2005, van den Heuvel 2005, de Gonzalo 2006]; 4-hydroxyacetophenone + NADPH + H+ + O2 -> 4-hydroxyphenyl acetate + NADP+ + H2O (the enzyme catalyzes the first committed step in th 4-hydroxyacetophenone catabolism, pathway overview) [Moonen 2008]; (4-hydroxyphenyl)ethan-1-one + NADPH + O2 -> 4-hydroxyphenyl acetate + NADP+ + H2O (1 unit enzyme oxidizes 1 micromol substrate to product per minute at pH 9.0, 25°C in the presence of NADPH) [Rioz-Martinez 2009a]
Substrates and products in Pseudomonas fluorescens ACB: (4-hydroxyphenyl)ethan-1-one + NADPH + O2 -> 4-hydroxyphenyl acetate + NADP+ + H2O [Kamerbeek 2001]; 4-aminoacetophenone + NADPH + H+ + O2 -> 1-(4-aminophenyl)ethanol + NADP+ + H2O [Kamerbeek 2001]; 4-hydroxyacetophenone + NADPH + H+ + O2 -> 4-hydroxyphenyl acetate + NADP+ + H2O (strictly NADPH-dependent, tight coupling between NADPH oxidation and substrate oxygenation; product: product is instable) [Kamerbeek 2001]; 4-hydroxypropiophenone + NADPH + H+ + O2 -> 4-hydroxyphenyl propionate + NADP+ + H2O [Kamerbeek 2001]; 4-hydroxypropiophenone + NADPH + H+ + O2 -> 4-hydroxyphenyl propionate + NADP+ + H2O (strictly NADPH-dependent) [Kamerbeek 2001]; 4-methylacetophenone + NADPH + H+ + O2 -> 4-methylphenyl acetate + NADP+ + H2O [Kamerbeek 2001]; acetophenone + NADPH + H+ + O2 -> phenyl acetate + NADP+ + H2O [Kamerbeek 2001, Kamerbeek 2003]; acetophenone + NADPH + H+ + O2 -> phenyl acetate + NADP+ + H2O (strictly NADPH-dependent) [Kamerbeek 2001]; catalyzes the Baeyer-Villiger oxidation of aromatic compounds, converts a wide range of acetophenones via a Baeyer-Villiger rearrangement reaction into the corresponding phenyl acetates, the highest catalytic efficiency is observed with compounds bearing an electron donating substituent at the para position of the aromatic ring, in the absence of substrate the enzyme can act as an NADPH oxidase forming hydrogen peroxide, not: cyclohexanone, cyclopentanone, NADH [Kamerbeek 2001]; 4-hydroxyacetophenone + NADPH + H+ + O2 -> 4-hydroxyphenyl acetate + NADP+ + H2O (NADPH- and oxygen-dependent Baeyer-Villiger oxidation, good substrate) [Kamerbeek 2003]; 4-hydroxypropiophenone + NADPH + H+ + O2 -> 4-hydroxyphenyl propionate + NADP+ + H2O (good substrate) [Kamerbeek 2003]; a broad range of carbonylic compounds that are structurally more or less similar to 4-hydroxyacetophenone are substrates, catalyzes Baeyer-Villiger reaction with aromatic ketones and aldehydes, enzyme is capable of enantioselective formation of lactones from ketones and is also able to catalyze stereoselective sulfoxidation reactions by using aromatic sulfides, enantioselectivity, not: 2-nitroacetophenone, 4-nitroacetophenone, benzophenone, benzoin, 2-acetonaphthone, 3-acetylpyridine, benzoic acid, methyl 4-hydroxybenzoate, benzamide, N,N-dimethylaniline, phenylacetone, 1-indanone, 4-hydroxy-1-indanone, 1,3-indanone, 4-chromanone, cyclopentanone, cyclohexanone, progesterone, dihydrocarvone, acetone, butanone, 4-heptanone [Kamerbeek 2003]
Substrates and products in Pseudomonas fluorescens ACB: 4-hydroxyacetophenone + NADH + H+ + O2 -> 4-hydroxyphenyl acetate + NAD+ + H2O (700fold preference for NADPH over NADH) [Kamerbeek 2004]; 4-hydroxyacetophenone + NADPH + H+ + O2 -> 4-hydroxyphenyl acetate + NADP+ + H2O (700fold preference for NADPH over NADH, Arg-440 plays an important role in catalysis) [Kamerbeek 2004]; catalyzes Baeyer-Villiger oxidation reactions on various ketones, oxidizes a variety of aromatic ketones and sulfides [Kamerbeek 2004]; (4-hydroxyphenyl)ethan-1-one + NADPH + O2 -> 4-hydroxyphenyl acetate + NADP+ + H2O (Baeyer-Villiger oxidation, stereospecific reaction, regioselectivity) [Mihovilovic 2005]; 2-oxabicyclo[3.2.0]heptan-6-one + NADPH + O2 -> ? [Mihovilovic 2005]; bicyclo[3.2.0]hept-2-en-6-one + NADPH + O2 -> ? [Mihovilovic 2005]; substrate specificity, regioselectivity, the enzyme preferably and stereospecifically catalyzes Baeyer-Villiger oxidations of of ketones bearing a cyclobutanone structural motif, e.g. oxidation of several prochiral cyclobutanones to antipodal butyrolactones, overview [Mihovilovic 2005]; the enzyme catalyzes Baeyer-Villiger oxidations of a wide range of ketones, thereby generating esters or lactones, overview [van den Heuvel 2005]; 2-chloro-thioanisole + NADPH + H+ + O2 -> 2-chlorophenyl methyl sulfoxide + NADP+ + H2O [de Gonzalo 2006]; 3-chloro-thioanisole + NADPH + H+ + O2 -> 3-chlorophenyl methyl sulfoxide + NADP+ + H2O [de Gonzalo 2006]; 4-amino-thioanisole + NADPH + H+ + O2 -> 4-aminophenyl methyl sulfoxide + NADP+ + H2O [de Gonzalo 2006]; the recombinant enzyme is highly enantioselective in the synthesis of chiral phenyl and benzyl sulfoxides, oxidation of aromatic sulfides, substrate specificity and enantioselectivity, overview [de Gonzalo 2006]; 4-hydroxyacetophenone + NADPH + H+ + O2 -> 4-hydroxyphenyl acetate + NADP+ + H2O [Moonen 2008]; the enzyme is active with a wide range of aromatic and aliphatic ketones [Moonen 2008]; 1-indanone + NADPH + H+ + O2 -> 3,4-dihydrocoumarin + NADP+ + H2O (50 mM Tris-HCl, pH 9.0, 20°C, auxiliary enzymatic system (glucose-6-phosphate with glucose-6-phosphate dehydrogenase) is used to regenerate NADPH; product: after 72 h 26% conversion without cosolvent, with 5% 2-octanole 39% conversion, with 5% hexane 44% conversion, conversion with 5% hexane at pH 8.0 is 39%, at pH 9.0 44%, at pH 10.0 47%, at pH 10.5 21%) [Rioz-Martinez 2009a]; 1-tetralone + NADPH + H+ + O2 -> 4,5-dihydro-1-benzoxepin-2(3H)-one + NADP+ + H2O (50 mM Tris-HCl, pH 9.0, 20°C, auxiliary enzymatic system (glucose-6-phosphate with glucose-6-phosphate dehydrogenase) is used to regenerate NADPH; product: after 96 h only 5% of the expected product conversion without cosolvent, with 5% tBuOMe 7% conversion, with 5% toluene 26% conversion, with 5% 2-octanol 25% conversion, with 5% hexane 15% conversion) [Rioz-Martinez 2009a]
Substrates and products in Pseudomonas fluorescens ACB: 2-indanone + NADPH + H+ + O2 -> 3-isochromanone + NADP+ + H2O (50 mM Tris-HCl, pH 9.0, 20°C, auxiliary enzymatic system (glucose-6-phosphate with glucose-6-phosphate dehydrogenase) is used to regenerate NADPH; product: after 72 h no product without cosolvent, only with 5% hexane or 5% CH2Cl2 10% conversion) [Rioz-Martinez 2009a]; no reaction with 2-tetralone or 4-methoxy-1-indanone as substrate, no effect of changed conditions (pH, temperature, organic cosolvents) [Rioz-Martinez 2009a]; no activity with a racemic 2-methyl-1-tetralone [Rioz-Martinez 2010]; rac-2-methyl-1-indanone + NADPH + H+ + O2 -> (R)-3-methyl-3,4-dihydrocoumarin + NADP+ + H2O (low conversion and selectivity) [Rioz-Martinez 2010]
Natural substrates and products in Pseudomonas putida JD1: 4-hydroxyacetophenone + NADPH + H+ + O2 -> 4-hydroxyphenyl acetate + NADP+ + H2O (involved in the Baeyer-Villiger oxygenation of 4-hydroxyacetophenone, catalyzes one of the steps in the catabolism of 4-ethylphenol, inducible enzyme) [Tanner 2000]; 4-hydroxyacetophenone + NADPH + H+ + O2 -> 4-hydroxyphenyl acetate + NADP+ + H2O (and related cyclic aliphatic ketones, no activity with NADH as cofactor) [Rehdorf 2009]
Substrates and products in Pseudomonas putida JD1: 4-hydroxyacetophenone + NADPH + H+ + O2 -> 4-hydroxyphenyl acetate + NADP+ + H2O (consumption of one molecule of oxygen and oxidation of one molecule of NADPH per substrate molecule, specific for NADPH as electron donor, requirement for O2) [Tanner 2000]; 4-hydroxypropiophenone + NADPH + H+ + O2 -> 4-hydroxyphenyl propionate + NADP+ + H2O (specific for NADPH as electron donor, requirement for O2) [Tanner 2000]; acetophenone + NADPH + H+ + O2 -> phenyl acetate + NADP+ + H2O (specific for NADPH as electron donor, requirement for O2) [Tanner 2000]; not: benzophenone, cyclohexylacetone, NADH [Tanner 2000]; 2'-hydroxyacetophenone + NADPH + H+ + O2 -> ? + NADP+ + H2O (50 mM Tris-HCl, pH 8.0, 30°C) [Rehdorf 2009]; 2-hydroxyacetophenone + NADPH + H+ + O2 -> 2-hydroxyphenyl acetate + NADP+ + H2O [Rehdorf 2009]; 4-hydroxyacetophenone + NADPH + H+ + O2 -> 4-hydroxyphenyl acetate + NADP+ + H2O (50 mM Tris-HCl, pH 8.0, 30°C) [Rehdorf 2009]; 4-methoxyacetophenone + NADPH + H+ + O2 -> 4-methoxyphenyl acetate + NADP+ + H2O [Rehdorf 2009]

Enzyme: EC 1.14.13.84: 4-hydroxyacetophenone monooxygenase.
Names used in Pseudomonas fluorescens: HAPMO [Kamerbeek 2001, Kamerbeek 2003, Kamerbeek 2004, Mihovilovic 2005, van den Heuvel 2005, de Gonzalo 2006, Rodriguez 2007, Rioz-Martinez 2009a, Rioz-Martinez 2009b, Rioz-Martinez 2010]; the enzyme is a BaeyerVilliger monooxygenase [de Gonzalo 2006]; hAPA [Moonen 2008]; 4-hydroxyacetophenone monooxygenase [Rioz-Martinez 2009a, Rioz-Martinez 2009b]; Baeyer-Villiger monooxygenase [Rioz-Martinez 2009a]
Protein in Pseudomonas putida: studied in [Tanner 2000]; hapE (B7T912) (JD1) [Rehdorf 2009]
Names used in Pseudomonas putida: arylketone monooxygenase [Tanner 2000]; HAPMO [Tanner 2000, Rehdorf 2009]; Baeyer-Villiger-type monooxygenase [Tanner 2000]; oxygenase, 4-hydroxyacetophenone mono- [Tanner 2000]; 4-hydroxyacetophenone monooxygenase [Rehdorf 2009]
Protein in Pseudomonas fluorescens ACB: hapE (Q93TJ5) (ACB) [Kamerbeek 2001, Rioz-Martinez 2009a]; studied in [Kamerbeek 2003, Kamerbeek 2004, Rioz-Martinez 2010]; gene hapE [Mihovilovic 2005, van den Heuvel 2005, de Gonzalo 2006]; hapE (Q93TJ5) (gene hapA, formerly hapE, encoded in the gene cluster hapCDEFGHIBA) [Moonen 2008]
Protein in Pseudomonas putida JD1: studied in [Tanner 2000]; hapE (B7T912) (JD1) [Rehdorf 2009]

References:
[Kamerbeek 2001] Kamerbeek, N.M.; Moonen, M.J.; van der Ven, J.G.; van Berkel, W.J.H.; Fraaije, M.W.; Janssen, D.B. 4- Hydroxyacetophenone monooxygenase from Pseudomonas fluorescens ACB: a novel flavoprotein catalyzing Baeyer-Villiger oxidation of aromatic compounds (2001), Eur. J. Biochem., 268, 2547-2557.
[Kamerbeek 2003] Kamerbeek, N.M.; Olsthoorn, A.J.J.; Fraaije, M.W.; Janssen, D.B. Substrate specificity and enantioselectivity of 4-hydroxyacetophenone monooxygenase (2003), Appl. Environ. Microbiol., 69, 419-426.
[Kamerbeek 2004] Kamerbeek, N.M.; Fraaije, M.W.; Janssen, D.B. Identifying determinants of NADPH specificity in Baeyer-Villiger monooxygenases (2004), Eur. J. Biochem., 271, 2107-2116.
[Tanner 2000] Tanner, A.; Hopper, D.J. Conversion of 4-hydroxyacetophenone into 4-phenyl acetate by a flavin adenine dinucleotide-containing Baeyer-Villiger-type monooxygenase (2000), J. Bacteriol., 182, 6565-6569.
[Mihovilovic 2005] Mihovilovic, M.D.; Kapitan, P.; Rydz, J.; Rudroff, F.; Ogink, F.H.; Fraaije, M.W. Biooxidation of ketones with a cyclobutanone structural motif by recombinant whole-cells expressing 4-hydroxyacetophenone monooxygenase (2005), J. Mol. Catal. B, 32, 135-140.
[van den Heuvel 2005] van den Heuvel, R.H.; Tahallah, N.; Kamerbeek, N.M.; Fraaije, M.W.; van Berkel, W.J.; Janssen, D.B.; Heck, A.J. Coenzyme binding during catalysis is beneficial for the stability of 4-hydroxyacetophenone monooxygenase (2005), J. Biol. Chem., 280, 32115-32121.
[de Gonzalo 2006] de Gonzalo, G.; Torres Pazmino, D.E.; Ottolina, G.; Fraaije, M.W.; Carrea, G. 4-Hydroxyacetophenone monooxygenase from Pseudomonas fluorescens ACB as an oxidative biocatalyst in the synthesis of optically active sulfoxides (2006), Tetrahedron Asymmetry, 17, 130-135.
[Moonen 2008] Moonen, M.J.; Kamerbeek, N.M.; Westphal, A.H.; Boeren, S.A.; Janssen, D.B.; Fraaije, M.W.; van Berkel, W.J. Elucidation of the 4-hydroxyacetophenone catabolic pathway in Pseudomonas fluorescens ACB (2008), J. Bacteriol., 190, 5190-5198.
[Rodriguez 2007] Rodriguez, C.; De Gonzalo, G.; Fraaije, M.W.; Gotor, V. Enzymatic kinetic resolution of racemic ketones catalyzed by Baeyer-Villiger monooxygenases (2007), Tetrahedron Asymmetry, 18, 1338-1344.
[Rehdorf 2009] Rehdorf, J.; Zimmer, C.L.; Bornscheuer, U.T. Cloning, expression, characterization, and biocatalytic investigation of the 4-hydroxyacetophenone monooxygenase from Pseudomonas putida JD1 (2009), Appl. Environ. Microbiol., 75, 3106-3114.
[Rioz-Martinez 2009a] Rioz-Martinez, A.; De Gonzal, D.G.; Torres Pazmino, D.; Fraaije, M.; Gotor, V. Enzymatic Baeyer-Villiger oxidation of Benzo-Fused ketones: Formation of regiocomplementary lactones (2009), Eur. J. Org. Chem., 15, 2526-2532.
[Rioz-Martinez 2009b] Rioz-Martinez, A.; De Gonzal, D.G.; Torres Pazmino, D.; Fraaije, M.; Gotor, V. Enzymatic Baeyer-Villiger oxidation of benzo-fused ketones: Formation of regiocomplementary lactones (2009), Eur. J. Org. Chem., 2009, 2526-2532.
[Rioz-Martinez 2010] Rioz-Martinez, A.; de Gonzalo, G.; Torres Pazmino, D.E.; Fraaije, M.W.; Gotor, V. Synthesis of chiral 3-alkyl-3,4-dihydroisocoumarins by dynamic kinetic resolutions catalyzed by a Baeyer-Villiger monooxygenase (2010), J. Org. Chem., 75, 2073-2076.